A lipid-related gene of Saccharomyces cerevisiae S288c (LIPID MAPS Proteome Database).

EC Number: 1.6.5.5
Catalytic Activity: NADPH + 2 quinone = NADP(+) + 2 semiquinone.
Similarity: Belongs to the zinc-containing alcohol dehydrogenase family. Quinone oxidoreductase subfamily. {ECO:0000305}.
GO function: 2-alkenal reductase [NAD(P)] activity (IDA); AU-rich element binding (IDA); zinc ion binding (IEA); NADPH:quinone reductase activity (IDA)
GO process: cellular response to oxidative stress (IMP)
Domains: Alcohol dehydrogenase GroES-like; Alcohol dehydrogenase superfamily, zinc-type; Alcohol dehydrogenase, C-terminal; GroES (chaperonin 10)-like; NAD(P)-binding domain; Quinone oxidoreductase/zeta-crystallin, conserved site

The entry described above is ZTA1, Zta1p (Saccharomyces cerevisiae S288c).